Organism: Mus musculus
EC: 1.13.11.-
Specific function: Catalyzes the regio and stereo-specific incorporation of a single molecule of dioxygen into free and esterified polyunsaturated fatty acids generating lipid hydroperoxides that can be further reduced to the corresponding hydroxy species (PubMed:16129665). Does not convert arachidonic acid to (12R)-hydroperoxyeicosatetraenoic acid/(12R)-HPETE (PubMed:10100631, PubMed:11256953). In the skin, acts upstream of ALOXE3 on the lineolate moiety of esterified omega-hydroxyacyl-sphingosine (EOS) ceramides to produce an epoxy-ketone derivative, a crucial step in the conjugation of omega-hydroxyceramide to membrane proteins. Therefore plays a crucial role in the synthesis of corneocytes lipid envelope and the establishment of the skin barrier to water loss (PubMed:17403930, PubMed:17429434, PubMed:21558561). May also play a role in the regulation of the expression of airway mucins (By similarity).
Domains: PLAT (PF01477), Lipoxygenase (PF00305)

Pathways:
Arachidonic acid metabolism (map00590); hydroperoxy eicosatetraenoic acid biosynthesis; Serotonergic synapse (map04726); sphingolipid metabolism

Associated metabolites:
Eicosatetraenoic acid

Gene Ontology:
Biological process: establishment of skin barrier; positive regulation of MAPK cascade; hepoxilin biosynthetic process; positive regulation of mucus secretion; lipid oxidation; lipoxygenase pathway; protein lipidation; positive regulation of gene expression; linoleic acid metabolic process; sphingolipid metabolic process; ceramide biosynthetic process; arachidonic acid metabolic process
Cellular component: perinuclear region of cytoplasm; cytosol
Molecular function: iron ion binding; arachidonate 12-lipoxygenase activity; linoleate 9S-lipoxygenase activity; catalytic activity; oxidoreductase activity, acting on single donors with incorporation of molecular oxygen, incorporation of two atoms of oxygen; arachidonate 8(R)-lipoxygenase activity

References:
PMID 9837935, PMID 9518531, PMID 10100631, PMID 11256953, PMID 16129665, PMID 17403930, PMID 21558561

Protein: Arachidonate 12-lipoxygenase, 12R-type (gene ALOX12B, UniProt O70582, HMDBP13376); also called 12R-LOX, 12R-lipoxygenase, Epidermis-type lipoxygenase 12, Epidermis-type lipoxygenase 2, e-LOX 2